MNXR104460: Sulfite exchange

Reaction: sulfite [side 1] = sulfite [side 2]
Mass and charge balanced. Transport between compartments.

The same reaction in each source database:
- BiGG EX_so3_e (Sulfite exchange): Sulfite [model boundary] = Sulfite [extracellular]
- BiGG SO3t_1 (Sulfite tranport, chloroplast): Sulfite [chloroplast] = Sulfite [cytosol]
- BiGG SO3t_m (SO3 transport, mitochondria): Sulfite [mitochondrion] = Sulfite [cytosol]
- BiGG SO3tex (Sulfite transport via diffusion (extracellular to periplasm)): Sulfite [periplasm] = Sulfite [extracellular]
- BiGG SO3ti (Sulfite transport efflux cytosol to extracellular): Sulfite [extracellular] = Sulfite [cytosol]
- ModelSEED rxn09260 (sulfite transport via diffusion (extracellular to periplasm); SO3tex; sulfite transport (efflux); sulfite transport via diffusion; transport of so3-2 (passive)): Sulfite [inside] = Sulfite [outside]
- ModelSEED rxn12453 (TRANS-RXNBWI-115401.ce.maizeexp.SO3_SO3; sulfite transport (efflux); sulfite transport via diffusion; transport of so3-2 (passive)): Sulfite [inside] = Sulfite [outside]
- ModelSEED rxn31935 (TR_met1121_c_p; sulfite transport (efflux); sulfite transport via diffusion; transport of so3-2 (passive)): Sulfite [inside] = Sulfite [outside]
- ModelSEED rxn34077 (TRANS-RXNBWI-115401.cm.maizeexp.SO3_SO3; sulfite transport (efflux); sulfite transport via diffusion; transport of so3-2 (passive)): Sulfite [inside] = Sulfite [outside]
- VMH SO3tex: Sulfite [extracellular] => Sulfite [periplasm]
